MANF in ATF6-mediated UPR
GO-CAM causal activity model. Organism: Homo sapiens.
Gene products: MANF

Activities:
1. sulfatide binding, enabled by MANF [PMID 29497057]
   part of: ATF6-mediated unfolded protein response [PMID 27984733]